# BOI2, Boi2p (Saccharomyces cerevisiae S288c)

Lipid-related gene in the LIPID MAPS Proteome Database (LMP007273). Gene ID 856850. UniProt P39969.

Synonyms: BEB1
Alternate names: Boi2p
Function: Binds to the BEM1 protein. Involved in bud formation.
Similarity: Contains 1 PH domain. {ECO:0000255 PROSITE- ProRule:PRU00145}.
Similarity: Contains 1 SAM (sterile alpha motif) domain. {ECO:0000255 PROSITE-ProRule:PRU00184}.
Similarity: Contains 1 SH3 domain. {ECO:0000255 PROSITE- ProRule:PRU00192}.
Subcellular Location: Cytoplasm, cytoskeleton.
GO function: phospholipid binding (ISS)
GO process: budding cell apical bud growth (IGI); cytokinesis, completion of separation (IGI); establishment of cell polarity (TAS); Rho protein signal transduction (TAS)
GO component: cellular bud (IDA); cellular bud neck (IDA); cytoplasm (IEA); cytoskeleton (IEA); site of polarized growth (IDA)
Domains: Pleckstrin homology domain; Pleckstrin homology-like domain; SH3_domain; Sterile alpha motif domain; Sterile alpha motif, type 2; Sterile alpha motif/pointed domain